Freund's Adjuvant
Bos taurus, Comparative Toxicogenomics Database, MeSH D005620

Interactions in context:
- Dexamethasone inhibits the reaction [[Freund's Adjuvant co-treated with COL2A1 protein] affects the abundance of Malondialdehyde] (PMID 17299831)
- [Freund's Adjuvant co-treated with COL2A1 protein] affects the abundance of Malondialdehyde (PMID 17299831)

Effects on cell and tissue processes:
- [COL2A1 protein co-treated with Freund's Adjuvant co-treated with hydroquinone] results in increased cell population proliferation, in Synovial Membrane, Synoviocytes (PMID 29908986)
- [COL2A1 protein co-treated with Adjuvants, Immunologic co-treated with Freund's Adjuvant] results in increased endopeptidase activity, in Neutrophils (PMID 27028940)
- Yohimbine inhibits the reaction [[COL2A1 protein co-treated with Adjuvants, Immunologic co-treated with Freund's Adjuvant] results in increased endopeptidase activity], in Neutrophils (PMID 27028940)
- [COL2A1 protein co-treated with Adjuvants, Immunologic co-treated with Freund's Adjuvant] results in decreased glutathione biosynthetic process, in Knee Joint (PMID 27028940)
- Yohimbine inhibits the reaction [[COL2A1 protein co-treated with Adjuvants, Immunologic co-treated with Freund's Adjuvant] results in decreased glutathione biosynthetic process], in Knee Joint (PMID 27028940)
- Dexamethasone inhibits the reaction [[Freund's Adjuvant co-treated with COL2A1 protein] results in decreased glutathione peroxidase activity], in Spleen (PMID 17299831)
- Dexamethasone promotes the reaction [[Freund's Adjuvant co-treated with COL2A1 protein] results in increased glutathione peroxidase activity], in Brain (PMID 17299831)
- [Freund's Adjuvant co-treated with COL2A1 protein] results in decreased glutathione peroxidase activity, in Spleen (PMID 17216602, 17299831)
- [Freund's Adjuvant co-treated with COL2A1 protein] results in increased glutathione peroxidase activity, in Brain (PMID 17299831)
- Plant Extracts inhibits the reaction [[Freund's Adjuvant co-treated with COL2A1 protein] results in decreased glutathione peroxidase activity], in Spleen (PMID 17216602)
- [COL2A1 protein co-treated with Freund's Adjuvant co-treated with hydroquinone] results in increased inflammatory response, in Synovial Membrane (PMID 29908986)
- [COL2A1 protein co-treated with Freund's Adjuvant co-treated with hydroquinone] results in increased leukocyte migration involved in inflammatory response, in Joint Capsule (PMID 29908986)
- [COL2A1 protein co-treated with Adjuvants, Immunologic co-treated with Freund's Adjuvant] results in increased lipid catabolic process (PMID 27028940)
- [Freund's Adjuvant co-treated with COL2A1 protein] results in increased lipid catabolic process, in Serum (PMID 17216602)
- [Freund's Adjuvant co-treated with COL2A1 protein] results in increased lipid catabolic process, in Kidney (PMID 17216602)
- Plant Extracts inhibits the reaction [[Freund's Adjuvant co-treated with COL2A1 protein] results in increased lipid catabolic process], in Serum (PMID 17216602)
- Plant Extracts inhibits the reaction [[Freund's Adjuvant co-treated with COL2A1 protein] results in increased lipid catabolic process], in Kidney (PMID 17216602)
- Yohimbine inhibits the reaction [[COL2A1 protein co-treated with Adjuvants, Immunologic co-treated with Freund's Adjuvant] results in increased lipid catabolic process] (PMID 27028940)
- Dexamethasone inhibits the reaction [[Freund's Adjuvant co-treated with COL2A1 protein] results in decreased protein oxidation], in Lung (PMID 17299831)
- Dexamethasone inhibits the reaction [[Freund's Adjuvant co-treated with COL2A1 protein] results in decreased protein oxidation], in Kidney (PMID 17299831)
- Dexamethasone inhibits the reaction [[Freund's Adjuvant co-treated with COL2A1 protein] results in increased protein oxidation], in Serum (PMID 17299831)
- Dexamethasone inhibits the reaction [[Freund's Adjuvant co-treated with COL2A1 protein] results in increased protein oxidation], in Spleen (PMID 17299831)
- Dexamethasone promotes the reaction [[Freund's Adjuvant co-treated with COL2A1 protein] results in decreased protein oxidation], in Brain (PMID 17299831)
- Dexamethasone promotes the reaction [[Freund's Adjuvant co-treated with COL2A1 protein] results in increased protein oxidation], in Liver (PMID 17299831)
- [Freund's Adjuvant co-treated with COL2A1 protein] results in decreased protein oxidation, in Kidney (PMID 17299831)
- [Freund's Adjuvant co-treated with COL2A1 protein] results in decreased protein oxidation, in Lung (PMID 17299831)
- [Freund's Adjuvant co-treated with COL2A1 protein] results in decreased protein oxidation, in Brain (PMID 17299831)
- [Freund's Adjuvant co-treated with COL2A1 protein] results in increased protein oxidation, in Serum (PMID 17216602, 17299831)
- [Freund's Adjuvant co-treated with COL2A1 protein] results in increased protein oxidation, in Liver (PMID 17216602, 17299831)
- [Freund's Adjuvant co-treated with COL2A1 protein] results in increased protein oxidation, in Spleen (PMID 17299831)
- Plant Extracts inhibits the reaction [[Freund's Adjuvant co-treated with COL2A1 protein] results in increased protein oxidation], in Serum (PMID 17216602)
- Plant Extracts inhibits the reaction [[Freund's Adjuvant co-treated with COL2A1 protein] results in increased protein oxidation], in Liver (PMID 17216602)
- [COL2A1 protein co-treated with Adjuvants, Immunologic co-treated with Freund's Adjuvant] results in decreased superoxide dismutase activity, in Knee Joint (PMID 27028940)
- Dexamethasone inhibits the reaction [[Freund's Adjuvant co-treated with COL2A1 protein] results in increased superoxide dismutase activity], in Lung (PMID 17299831)
- Dexamethasone inhibits the reaction [[Freund's Adjuvant co-treated with COL2A1 protein] results in increased superoxide dismutase activity], in Brain (PMID 17299831)
- Dexamethasone promotes the reaction [[Freund's Adjuvant co-treated with COL2A1 protein] results in increased superoxide dismutase activity], in Kidney (PMID 17299831)
- [Freund's Adjuvant co-treated with COL2A1 protein] results in decreased superoxide dismutase activity, in Spleen (PMID 17216602, 17299831)
- [Freund's Adjuvant co-treated with COL2A1 protein] results in decreased superoxide dismutase activity, in Heart (PMID 17299831)
- [Freund's Adjuvant co-treated with COL2A1 protein] results in increased superoxide dismutase activity, in Kidney (PMID 17299831)
- [Freund's Adjuvant co-treated with COL2A1 protein] results in increased superoxide dismutase activity, in Lung (PMID 17299831)
- [Freund's Adjuvant co-treated with COL2A1 protein] results in increased superoxide dismutase activity, in Brain (PMID 17299831)
- Plant Extracts inhibits the reaction [[Freund's Adjuvant co-treated with COL2A1 protein] results in decreased superoxide dismutase activity], in Kidney (PMID 17216602)
- Yohimbine inhibits the reaction [[COL2A1 protein co-treated with Adjuvants, Immunologic co-treated with Freund's Adjuvant] results in decreased superoxide dismutase activity], in Knee Joint (PMID 27028940)
